EC 1.14.14.9: 4-hydroxyphenylacetate 3-monooxygenase (BRENDA) (part 1 of 4)
Reaction: 4-hydroxyphenylacetate + FADH2 + O2 = 3,4-Dihydroxyphenylacetate + FAD + H2O
Class: Oxidoreductases > Acting on paired donors, with incorporation or reduction of molecular oxygen > With reduced flavin or flavoprotein as one donor, and incorporation of one atom of oxygen into the other donor
Synonyms: 4 HPA 3-hydroxyylase, 4-HPA hydroxylase, 4-hydroxyphenylacetate 3-hydroxylase, 4-hydroxyphenylacetic acid 3-hydroxylase, 4HPA 3-monooxygenase, 4HPA3H, C2-hpah, EC 1.14.13.3, HPA 3-hydroxylase, HpaB, hpaBC, HpaC, HPAH, More, p-hydroxyphenylacetate 3-hydroxylase, p-hydroxyphenylacetate hydroxylase, p-hydroxyphenylacetic 3-hydroxylase, two-component p-hydroxyphenylacetate hydroxylase
BRENDA pathways: 4-hydroxyphenylacetate degradation
MetaCyc pathways: 4-hydroxyphenylacetate degradation; aromatic biogenic amine degradation (bacteria); coumarins biosynthesis (engineered)
KEGG pathways: Microbial metabolism in diverse environments; Tyrosine metabolism

Protein:
- Escherichia coli, Escherichia coli C, Pseudomonas putida, no activity in Escherichia coli K-12, Klebsiella pneumoniae, Acinetobacter baumannii, Thermus thermophilus, Thermus thermophilus HB8 / ATCC 27634 / DSM 579, Halomonas sp., Halomonas sp. HTB24, Pseudomonas aeruginosa, Escherichia coli ATCC 31884, Sulfobacillus acidophilus, Sulfobacillus acidophilus TPY [Cooper 1980, Adachi 1964, Raju 1988, Prieto 1994, Fernandez-Medarde 1997, Arunachalam 1994a, Galan 2000, Chaiyen 2001, Arunachalam 1994b, Sucharitakul 2005, Sucharitakul 2006, Sucharitakul 2007, Kim 2008, Chosrowjan 2009, Liebgott 2010, Oonanant 2012, Furuya 2014a, Huang 2013, Thotsaporn 2011, Phongsak 2012, Guo 2019, Deng 2020]
- ATCC 11105, inducible enzyme HpaB; Escherichia coli [Louie 2003]
- DH1 CECT 416, ATCC 27325; no activity in Escherichia coli K-12 [Prieto 1993]
- M5a1 strain UN; Klebsiella pneumoniae [Gibello 1997]
- P23X1, NCIB 9865; Pseudomonas putida [Barbour 1981]
- PRL W15; Arthrobacter sp., Arthrobacter sp. PRL W15 [Blakley 1977]
- mutant P23X1; P23X1, NCIB 9865; Pseudomonas putida [Barbour 1977b]
- strain DSM 50071T; Pseudomonas aeruginosa [Liebgott 2010]
- strain W, ATCC 11105 derived from ATCC 9637; Escherichia coli [Prieto 1994, Prieto 1993, Xun 2000, Galan 2000]
- wild-type strain 3B-1 and mutant 3B-3; Acinetobacter sp. [Barbour 1977a]
- A0A140NG21; Escherichia coli, Escherichia coli BL21-DE3 [Kim 2020, Guo 2021, Muniz-Calvo 2020, Wang 2021, Shen 2019]
- C1-hpah (Q6Q271), C2-hpah (Q6Q272) (C1-hpah (Q6Q271): gene c1-hpah; enzyme is a two-protein component hydroxylase, consisting of components C1 and C2 both required for activity; C2-hpah (Q6Q272): gene c2-hpah; enzyme is a two-protein component hydroxylase, consisting of components C1 and C2 both required for activity); Acinetobacter baumannii [Thotsaporn 2004]
- C2-hpah (Q6Q272); Acinetobacter baumannii [Alfieri 2007, Ruangchan 2011, Tongsook 2011]
- C2-hpah (Q6Q272) (oxygenase component C2); Acinetobacter baumannii [Dhammaraj 2016, Chenprakhon 2017, Chenprakhon 2014, Pietra 2016, Visitsatthawong 2015]
- hpaB (Q57160); Escherichia coli [Coulombel 2011]
- hpaB (Q9HWT7), hpaC (Q9HWT6) (hpaB: Q9HWT7, hpaC: Q9HWT6. The enzyme consists of a reductase component HpaC and an oxygenase component HpaB); Pseudomonas aeruginosa [Furuya 2014b]
- hpaH (Q4L1M7) (gene hpaH); Geobacillus sp., Geobacillus sp. PA-9 [Hawumba 2007]
- TTHA0960 (Q5SJP8); Thermus thermophilus, Thermus thermophilus HB8 / ATCC 27634 / DSM 579 [Kim 2007, Soulimane 2010]

Reaction and mechanism:
- 4-hydroxyphenylacetate + FADH2 + O2 = 3,4-dihydroxyphenylacetate + FAD + H2O (catalytic mechanism and structure-function relationship, overview); Acinetobacter baumannii [Alfieri 2007]
- 4-hydroxyphenylacetate + FADH2 + O2 = 3,4-dihydroxyphenylacetate + FAD + H2O (dehydration of the C4a-hydroxyflavin is the rate-determining step in catalysis); Pseudomonas putida [Arunachalam 1994b]
- 4-hydroxyphenylacetate + FADH2 + O2 = 3,4-dihydroxyphenylacetate + FAD + H2O (different from other hydroxylases. Two-protein component enzyme: component C1 is a flavoprotein and C2 the hydroxylase component. Mechanism: 4-hydroxyphenylacetate binds to C1, then the enzyme-bound flavin is reduced by NADH, this reduced flavin is transferred to C2 and the reoxidation of the flavin occurs concurrently with the hydroxylation of the substrate); Acinetobacter baumannii [Chaiyen 2001]
- 4-hydroxyphenylacetate + FADH2 + O2 = 3,4-dihydroxyphenylacetate + FAD + H2O (enzymes of 4-hydroxyphenylacetic acid meta-cleavage pathway are sythesized following at least two sequential inductive events); Acinetobacter sp., Pseudomonas putida [Barbour 1977a, Barbour 1977b]
- 4-hydroxyphenylacetate + FADH2 + O2 = 3,4-dihydroxyphenylacetate + FAD + H2O (family of external flavoprotein monooxygenases. The activity is induced by the substrates); Pseudomonas putida [Fernandez-Medarde 1997]
- 4-hydroxyphenylacetate + FADH2 + O2 = 3,4-dihydroxyphenylacetate + FAD + H2O (genes encoding the first four enzymes of the 4-hydroxyphenylacetic acid meta-pathway exist as two operons, one containing the hydroxylase gene while the other contains the other three); Pseudomonas putida [Barbour 1977b]
- 4-hydroxyphenylacetate + FADH2 + O2 = 3,4-dihydroxyphenylacetate + FAD + H2O (kinetic mechanism of enzyme components C1 and C2); Acinetobacter baumannii [Sucharitakul 2007]
- 4-hydroxyphenylacetate + FADH2 + O2 = 3,4-dihydroxyphenylacetate + FAD + H2O (kinetic reaction mechanism, overview); Acinetobacter baumannii [Ruangchan 2011]
- 4-hydroxyphenylacetate + FADH2 + O2 = 3,4-dihydroxyphenylacetate + FAD + H2O (kinetic reaction mechanisms of the smaller FMN reductase enzyme component C1 and the larger oxygenase enzyme component C2, C2 shows a random order kinetic mechanism, detailed overview); Acinetobacter baumannii [Sucharitakul 2006]
- 4-hydroxyphenylacetate + FADH2 + O2 = 3,4-dihydroxyphenylacetate + FAD + H2O (kinetics and reaction mechanism); Acinetobacter baumannii [Sucharitakul 2005]
- 4-hydroxyphenylacetate + FADH2 + O2 = 3,4-dihydroxyphenylacetate + FAD + H2O (member of novel two-component flavin-diffusible monooxygenase family, both components required for hydroxylation. The genes are located on the same operon. Physical interaction between HpaB and HpaC is not required, enhancement of activity by direct interaction is not excluded. Contains reductase component); Escherichia coli [Galan 2000]
- 4-hydroxyphenylacetate + FADH2 + O2 = 3,4-dihydroxyphenylacetate + FAD + H2O (new type of FADH-utilizing monooxygenase); Escherichia coli [Xun 2000]
- 4-hydroxyphenylacetate + FADH2 + O2 = 3,4-dihydroxyphenylacetate + FAD + H2O (structural basis of the catalytic mechanism of HpaB); Thermus thermophilus [Kim 2007]
- 4-hydroxyphenylacetate + FADH2 + O2 = 3,4-dihydroxyphenylacetate + FAD + H2O (two enzymes suggested to be required for hydroxylase activity, member of new family of two-component aromatic hydroxylases. The hydroxylase, a flavoprotein, is encoded by hpaB and the coupling protein by hpaC gene); Escherichia coli [Prieto 1994]
- 4-hydroxyphenylacetate + FADH2 + O2 = 3,4-dihydroxyphenylacetate + FAD + H2O (two protein component enzyme: flavin-containing hydroxylase and coupling protein that appears to be an effector protein, both needed for productive hydroxylation. Enzyme synthesis is induced by 3- or 4-hydroxyphenylacetate); Klebsiella pneumoniae [Gibello 1997]
- 4-hydroxyphenylacetate + FADH2 + O2 = 3,4-dihydroxyphenylacetate + FAD + H2O (two-protein enzyme: the flavoprotein catalyzes the non-productive oxidation of NADH without substrate hydroxylation and the coupling protein is an absolute requirement for productive hydroxylation. Reaction mechanism and formation of 3 flavin-oxygen intermediates are studied); Pseudomonas putida [Arunachalam 1994a]

Natural substrates and products:
- the enzyme does not form stable complexes or channel substrates with the NAD(P)H-flavin oxidoredctase HpaC, but NAD(P)H-flavin oxidoreductase HpaC is required for delivering of sufficient amounts of FADH2; Escherichia coli [Louie 2003]
- the enzyme is a flavin-dependent two-component monooxygenase that consists of a reductase component and an oxygenase component C2. C2 catalyzes the hydroxylation of HPA using oxygen and reduced FMN as co-substrates. All flavin-dependent monooxygenases perform oxygenation through the participation of a reactive intermediate, C4a-hydroperoxy-flavin; Acinetobacter baumannii [Ruangchan 2011]
- the enzyme utilizes the C-terminal domain of the reductase component as an autoinhibitory domain to suppress both the rate of reduction of FMN and the rate of release of FMNH2 from the reductase component; Acinetobacter baumannii [Phongsak 2012]
- the oxygenase HpaB is a component of the 4-hydroxyphenylacetate 3-monooxygenase enzyme that is responsible for the hydroxylation of 4-hydroxyphenylacetate. It utilizes molecular oxygen and a reduced flavin, which is provided by HpaC, the second component of the enzyme; Thermus thermophilus, Thermus thermophilus HB8 / ATCC 27634 / DSM 579 [Soulimane 2010]
- 4-hydroxyphenylacetate + FADH2 + O2 -> 3,4-dihydroxyphenylacetate + FAD + H2O; Acinetobacter baumannii, Escherichia coli, Escherichia coli ATCC 31884 [Oonanant 2012, Huang 2013]
- 4-hydroxyphenylacetate + FADH2 + O2 -> 3,4-dihydroxyphenylacetate + FAD + H2O (4.3 mM 4-hydroxyphenylacetate is converted within 1 h); Pseudomonas aeruginosa [Furuya 2014a]
- 4-hydroxyphenylacetate + FMNH + O2 -> 3,4-dihydroxyphenylacetate + FMN + H2O; Thermus thermophilus, Thermus thermophilus HB8 / ATCC 27634 / DSM 579 [Thotsaporn 2011]
- 4-hydroxyphenylacetate + FMNH2 + O2 -> 3,4-dihydroxyphenylacetate + FMN + H2O; Acinetobacter baumannii [Phongsak 2012]
- 4-hydroxyphenylacetate + NAD(P)H + H+ + O2 -> 3,4-dihydroxyphenylacetate + NAD(P)+ + H2O; Thermus thermophilus, Thermus thermophilus HB8 / ATCC 27634 / DSM 579 [Kim 2007, Kim 2008]
- 4-hydroxyphenylacetate + NADH + H+ + O2 -> 3,4-dihydroxyphenylacetate + NAD+ + H2O; Acinetobacter baumannii, Geobacillus sp., Geobacillus sp. PA-9, Thermus thermophilus, Thermus thermophilus HB8 / ATCC 27634 / DSM 579 [Sucharitakul 2007, Hawumba 2007, Alfieri 2007, Soulimane 2010]
- 4-hydroxyphenylacetate + NADH + H+ + O2 -> 3,4-dihydroxyphenylacetate + NAD+ + H2O (via C2-FMNH-, and C4a-hydroperoxy-FMN and C4a-hydroxy-FMN); Acinetobacter baumannii [Ruangchan 2011]
- 4-hydroxyphenylacetate + NADH + O2 -> 3,4-dihydroxyphenylacetate + NAD+ + H2O; Acinetobacter sp., Acinetobacter sp. 3B-1, Pseudomonas putida, Klebsiella pneumoniae, Escherichia coli [Barbour 1977a, Arunachalam 1994a, Galan 2000, Chaiyen 2001]
- 4-hydroxyphenylacetate + NADH + O2 -> 3,4-dihydroxyphenylacetate + NAD+ + H2O (4-hydroxyphenylacetic acid degradative pathway); Escherichia coli [Prieto 1993]
- 4-hydroxyphenylacetate + NADH + O2 -> 3,4-dihydroxyphenylacetate + NAD+ + H2O (biodegradation of aromatic compounds); Acinetobacter baumannii [Chaiyen 2001]
- 4-hydroxyphenylacetate + NADH + O2 -> 3,4-dihydroxyphenylacetate + NAD+ + H2O (degradation of 4-hydroxyphenylacetate by inducible meta-cleavage pathway); Escherichia coli, Escherichia coli B / ATCC 11303, Escherichia coli C, Pseudomonas putida, Pseudomonas putida NCIB 9865 [Cooper 1980, Barbour 1981, Barbour 1977b]
- 4-hydroxyphenylacetate + NADH + O2 -> 3,4-dihydroxyphenylacetate + NAD+ + H2O (degradation of tyrosine with 3,4-dihydroxyphenylacetate as key intermediate); Arthrobacter sp., Arthrobacter sp. PRL W15 [Blakley 1977]
- 4-hydroxyphenylacetate + NADH + O2 -> 3,4-dihydroxyphenylacetate + NAD+ + H2O (degradative pathway involved in the assimilation of different aromatic compounds); Pseudomonas putida [Fernandez-Medarde 1997]
- 4-hydroxyphenylacetate + NADH + O2 -> 3,4-dihydroxyphenylacetate + NAD+ + H2O (first enzyme in 4-hydroxyphenylacetate metabolism); Escherichia coli [Louie 2003]
- 4-hydroxyphenylacetate + NADH + O2 -> 3,4-dihydroxyphenylacetate + NAD+ + H2O (high substrate specificity); Acinetobacter baumannii [Sucharitakul 2005, Sucharitakul 2006]
- 4-hydroxyphenylacetate + NADH + O2 -> 3,4-dihydroxyphenylacetate + NAD+ + H2O (inducible chromosomally encoded meta-cleavage pathway of aromatic degradation); Escherichia coli [Prieto 1994]
- 4-hydroxyphenylacetate + NADH + O2 -> 3,4-dihydroxyphenylacetate + NAD+ + H2O (initial reaction in the degradation of 4-hydroxyphenylacetate); Escherichia coli [Galan 2000]
- 4-hydroxyphenylacetate + NADH + O2 -> 3,4-dihydroxyphenylacetate + NAD+ + H2O (key enzyme in pathway of degradation of phenylalanine, tyrosine and other aromatic amines); Pseudomonas putida [Raju 1988]
- 4-hydroxyphenylacetate + NADH + O2 -> 3,4-dihydroxyphenylacetate + NAD+ + H2O (meta-cleavage pathway); Klebsiella pneumoniae [Gibello 1997]
- 4-hydroxyphenylacetate + NADPH + H+ + O2 -> 3,4-dihydroxyphenylacetate + NADP+ + H2O; Thermus thermophilus, Thermus thermophilus HB8 / ATCC 27634 / DSM 579 [Soulimane 2010]

Substrates and products:
- 3- and 4-hydroxyphenylacetate are both catalyzed by 3- or 4-hydroxyphenylacetate hydroxylase by the same route with 3,4-dihydroxyphenylacetate as the first common intermediate, cells grown on one compound are fully induced for the catabolism of the other; Escherichia coli, Escherichia coli B / ATCC 11303, Escherichia coli C [Cooper 1980]
- a variety of aromatic compounds that contain a hydroxyl group in para-position can be hydroxylated. 4-hydroxyphenylacetate hydroxylase is an effector for C1 and substrate for C2; Acinetobacter baumannii [Chaiyen 2001]
- broad substrate range. Several other substrates show activities below 50%. The length of the acetyl moiety is very important in substrate recognition; Pseudomonas putida [Fernandez-Medarde 1997]
- decreased accumulation of the intermediate at higher pH is due to the greater rates of C4a-hydroxy-FMN decay caused by the abolishment of substrate inhibition in the dehydration step at high pH; Acinetobacter baumannii [Ruangchan 2011]
- dihydroxylated compounds are transformed, no reaction with phenylacetate, 4-chlorobenzoate or 2-hydroxyphenylacetate; Klebsiella pneumoniae [Gibello 1997]
- hydroxylates phenol derivatives; Escherichia coli [Galan 2000]
- hydroxylation of aromatic compounds; Escherichia coli [Xun 2000]
- in the absence of 4-hydroxyphenylacetate, the rate constant for the formation of C4a-hydroperoxy-FMN is unaffected at pH 6.2-9.9. The rate constant for the following H2O2 elimination step increases with higher pH, consistent with a pKa above 9.4. In the presence of 4-hydroxyphenylacetate, the rate constants for the formation of C4a-hydroperoxy-FMN and the ensuing hydroxylation step are not significantly affected by the pH. In contrast, the following steps of C4a-hydroxy-FMN dehydration to form oxidized FMN occur through two pathways that are dependent on the pH of the reaction. One pathway, dominant at low pH, allows the detection of a C4a-hydroxy-FMN intermediate, whereas the pathway dominant at high pH produces oxidized FMN without an apparent accumulation of the intermediate. Both pathways efficiently catalyze hydroxylation without generating significant amounts of wasteful H2O2 at pH 6.2-9.9; Acinetobacter baumannii [Ruangchan 2011]
- no or very low oxidation activity toward cinnamic acid, o-coumaric acid and m-coumaric acid; Pseudomonas aeruginosa [Furuya 2014b]
- no substrates: benzoic acid, dihydroxybenzoic acid, 4-methoxyphenylacetic acid, catechol, 4-hydroxy-D-2-phenylglycine, 4-hydroxy-L-2-phenylglycine, 3-hydroxy-4-methoxyphenylacetic acid, 4-tert-butylphenol, 3-methoxyphenylacetic acid, 4-hydroxy-3-methoxyphenylacetic acid; Escherichia coli [Deng 2020]
- proton transfer is not the rate-limiting step in the formation of the C4a-(hydro)peroxyflavin intermediate. Residue His396 may act as an instantaneous proton provider for the proton-coupled electron transfer that occurs before the transition state of C4a-(hydro)peroxyflavin formation; Acinetobacter baumannii [Chenprakhon 2014]
- rather broad substrate specificity, acting on mono- and dihydric phenols. Several substrates are below 50% of activity; Escherichia coli [Prieto 1993]
- strict substrate specificity; Pseudomonas putida, Pseudomonas putida NCIB 9865 [Barbour 1981]
- substrates become hydroxylated at a position ortho to the hydroxyl group, 4-chlorophenylacetate, 4-fluorobenzoate and benzoate are not hydroxylated; Pseudomonas putida [Arunachalam 1994b]
- the enzyme is a two-component system consisting of a NADH-dependent FMN reductase and a monooxygenase C2, that uses reduced FMN as substrate, structure-function relationship, overview; Acinetobacter baumannii [Alfieri 2007]
- the enzyme is a two-protein system consisting of a smaller FMN reductase component C1 and a larger oxygenase component C2, C1 exists as a mixture of isoforms; Acinetobacter baumannii [Sucharitakul 2005, Sucharitakul 2006]
- the hydroxylation of 4-hydroxyphenylacetate by this oxygenase is performed in two stages. Firstly, the reductase component of the enzyme, the small 16.1 kDa protein HpaC, reduces flavin with the use of NAD(P)H. Subsequently, reduced flavin is transported to the oxygenase component HpaB of 4HPA 3-monooxygenase by free diffusion where, together with the oxygen molecule, it is used for the oxygenation of substrates. HpaB determines the substrate specificity; Thermus thermophilus, Thermus thermophilus HB8 / ATCC 27634 / DSM 579 [Soulimane 2010]
- the protonation of dioxygen by residue His396 of hte oxygenase component via a proton-coupled electron transfer mechanism is the key step in the formation of the triplet diradical complex of flavin semiquinone and the hydroperoxide radical. The complex undergoes intersystem crossing to form the open-shell singlet diradical complex before it forms the closed-shell singlet C4a-hydroperoxyflavin intermediate. The formation of C4a-hydroperoxyflavin is nearly barrierless. The enthalpy of activation for the formation of C4a-hydroperoxyflavin is only 1.4 kcal/mol and the formation is fast. Ser171 is the key residue that stabilizes C4a-hydroperoxyflavin by accepting a hydrogen bond from the H(N5) of the isoalloxazine ring. Both Ser171 and Trp112 facilitate H2O2 elimination by donating hydrogen bonds to the proximal oxygen of the hydroperoxide moiety during the proton transfer; Acinetobacter baumannii [Visitsatthawong 2015]
- wild-type shows a hydroxylation rate constant (kOH) for 4-aminophenylacetate of 0.028 per s compared to 17 per s for 4-hydroxyphenylacetate. Mutant S146A shows hydroxylation rate constants of 2.6 per s for 4-aminophenylacetate compared to 2.5 per s for 4-hydroxyphenylacetate; Acinetobacter baumannii [Dhammaraj 2016]
- (3,4-dihydroxyphenyl)acetate + NADH + H+ + O2 -> ? + NAD+ + H2O; Escherichia coli [Deng 2020]
- 2,4-dihydroxybenzoate -> ?; Pseudomonas putida [Arunachalam 1994b]
- 2,5-dihydroxyphenylacetate + ? -> ? (155% of 4-hydroxyphenylacetate activity); Escherichia coli [Prieto 1993]
- 2-(4-hydroxyphenyl)ethanol + NADH + H+ + O2 -> ? + NAD+ + H2O; Escherichia coli [Deng 2020]
- 2-phenylbutyric acid + H2 -> ? (86% of 4-hydroxyphenylacetate activity); Pseudomonas putida [Fernandez-Medarde 1997]
- 2-phenylpropionic acid + ? -> ? (77% of 4-hydroxyphenylacetate activity); Pseudomonas putida [Fernandez-Medarde 1997]
- 3,4-dihydroxybenzoate + ? -> ? (30% of 4-hydroxyphenylacetate activity); Klebsiella pneumoniae [Gibello 1997]
- 3,4-dihydroxyphenylacetate + ? -> ? (50% of 4-hydroxyphenylacetate activity); Klebsiella pneumoniae [Gibello 1997]
- 3,4-dihydroxyphenylacetate + ? -> ? (65% of 4-hydroxyphenylacetate); Escherichia coli [Prieto 1993]
- 3,4-dihydroxyphenylacetate + FAD + H2O <=> 4-hydroxyphenylacetate + FADH2 + O2; Pseudomonas putida [Fernandez-Medarde 1997]
- 3-(3,4-dihydroxyphenyl)-propanoic acid + FADH2 + O2 -> 3-(3,4,5-trihydroxyphenyl)-propanoic acid + FAD + H2O (low activity); Pseudomonas aeruginosa [Furuya 2014b]
- 3-(4-hydroxyphenyl)-propanoic acid + FADH2 + O2 -> 3-(3,4-dihydroxyphenyl)-propanoic acid + FAD + H2O; Pseudomonas aeruginosa [Furuya 2014b]
- 3-(4-hydroxyphenyl)propionate + ? -> 3-(3,4-dihydroxy)phenylpropionate + ?; Pseudomonas putida [Arunachalam 1994a, Arunachalam 1994b]
- 3-(4-hydroxyphenyl)propionate + ? -> 3-(3,4-dihydroxy)phenylpropionate + ? (83% of 4-hydroxyphenylacetate activity); Pseudomonas putida [Fernandez-Medarde 1997]
- 3-hydroxyphenylacetate + FMNH2 + O2 -> 3,4-hydroxyphenylacetate + FMN + H2O; Escherichia coli [Galan 2000]
- 3-hydroxyphenylacetate + FMNH2 + O2 -> 3,4-hydroxyphenylacetate + FMN + H2O (product: hydroxylation rate constant is 16 per s and the product conversion ratio is 90%); Acinetobacter baumannii [Tongsook 2011]
- 3-hydroxyphenylacetate + NAD(P)H + O2 -> 3,4-hydroxyphenylacetate + NAD(P)+ + H2O; Arthrobacter sp., Arthrobacter sp. PRL W15 [Blakley 1977]
- 3-hydroxyphenylacetate + NAD(P)H + O2 -> 3,4-hydroxyphenylacetate + NAD(P)+ + H2O (98% of 4-hydroxyphenylacetate activity); Acinetobacter baumannii [Chaiyen 2001]
- 3-hydroxyphenylacetate + NADH + H+ + O2 -> 3,4-hydroxyphenylacetate + NAD+ + H2O; Escherichia coli [Deng 2020]
- 3-hydroxyphenylacetate + NADH + O2 -> 3,4-hydroxyphenylacetate + NAD+ + H2O; Pseudomonas putida, Klebsiella pneumoniae [Raju 1988, Gibello 1997]
- 3-hydroxyphenylacetate + NADH + O2 -> 3,4-hydroxyphenylacetate + NAD+ + H2O (82% activity of 4-hydroxyphenylacetate); Escherichia coli [Prieto 1993]
- 4-aminobenzoate + ? -> 4-amino-3-hydroxybenzoate + ?; Pseudomonas putida [Arunachalam 1994b]
- 4-aminophenylacetate + ? -> 4-amino-3-hydroxyphenylacetate + ?; Pseudomonas putida [Arunachalam 1994a, Arunachalam 1994b]
- 4-aminophenylacetate + FMNH2 + O2 -> 4-amino-3,5-dihydroxyphenylacetate + FMN + H2O; Acinetobacter baumannii [Dhammaraj 2016]
- 4-bromophenol + NADH + H+ + O2 -> 4-bromocatechol + NAD+ + H2O (rate of halophenol consumption 2.9 microM/min/g cell dry weight); Escherichia coli [Coulombel 2011]
- 4-chlorophenol + NADH + H+ + O2 -> 4-chlorocatechol + NAD+ + H2O (rate of halophenol consumption 3.3 microM/min/g cell dry weight); Escherichia coli [Coulombel 2011]
- 4-coumarate + NADH + H+ + O2 -> ? + NAD+ + H2O; Escherichia coli [Deng 2020]
- 4-coumaric acid + FADH2 + O2 -> caffeic acid + FAD + H2O; Escherichia coli, Escherichia coli ATCC 31884, Escherichia coli BL21-DE3 [Huang 2013, Shen 2019]
- 4-fluorophenol + NADH + H+ + O2 -> 4-fluorocatechol + NAD+ + H2O (rate of halophenol consumption 5.3 microM/min/g cell dry weight); Escherichia coli [Coulombel 2011]
- 4-fluorophenylacetate + NADH + O2 -> 4-fluoro-3-hydroxyphenylacetate + NAD+ + H2O; Pseudomonas putida [Raju 1988]
- 4-hydroxybenzoate + ? -> 3,4-dihydroxybenzoate + ? (15% of 4-hydroxyphenylacetate activity); Klebsiella pneumoniae [Gibello 1997]
- 4-hydroxyphenylacetate + FADH2 + O2 -> 3,4-dihydroxyphenylacetate + FAD + H2O; Pseudomonas aeruginosa [Furuya 2014b]
- 4-hydroxyphenylacetate + FMNH + O2 -> 3,4-dihydroxyphenylacetate + FMN + H2O; Acinetobacter baumannii [Chenprakhon 2017]
- 4-hydroxyphenylacetate + NAD(P)H + H+ + O2 -> 3,4-dihydroxyphenylacetate + NAD(P)+ + H2O (4-hydroxyphenylacetate, FAD, NADH, and O2 binding structures, overview, the binding and dissociation of flavin are accompanied by conformational changes of the loop between beta5 and beta6 and of the loop between beta8 and beta9, leading to preformation of part of the substrate-binding site involving Ser197 and Thr198. The latter loop further changes its conformation upon binding of 4-hydroxyphenylacetate and obstructs the active site from the bulk solvent. Arg100 is located adjacent to the putative oxygen-binding site and may be involved in the formation and stabilization of the C4a-hydroperoxyflavin intermediate); Thermus thermophilus, Thermus thermophilus HB8 / ATCC 27634 / DSM 579 [Kim 2007]
- 4-hydroxyphenylacetate + NAD(P)H + H+ + O2 -> 3,4-dihydroxyphenylacetate + NAD(P)+ + H2O (FAD and NAD+ are bound in the groove in the extended and folded conformation, respectively, structure, overview); Thermus thermophilus, Thermus thermophilus HB8 / ATCC 27634 / DSM 579 [Kim 2008]
- 4-hydroxyphenylacetate + NAD(P)H + O2 => 3,4-dihydroxyphenylacetate + NAD(P)+ + H2O (enzyme is induced by 4-hydroxyphenylacetate, no constitutive synthesis); Arthrobacter sp., Arthrobacter sp. PRL W15 [Blakley 1977]
- 4-hydroxyphenylacetate + NADH + H+ + O2 -> 3,4-dihydroxyphenylacetate + NAD+ + H2O; Sulfobacillus acidophilus, Sulfobacillus acidophilus TPY [Guo 2019]
- 4-hydroxyphenylacetate + NADH + H+ + O2 -> 3,4-dihydroxyphenylacetate + NAD+ + H2O (HPAH is composed of two proteins: a FMN reductase C1 and an oxygenase C2, C1 catalyzes the reduction of FMN by NADH to generate reduced FMN, FMNH2, for use by C2 in the hydroxylation reaction, C1 is unique among the flavin reductases in that the substrate 4-hydroxyphenylacetate stimulates the rates of both the reduction of FMN and release of FMNH2 from the enzyme, the dissociation of FMNH2 from C1 is rate-limiting in the intermolecular transfer of FMNH2 from C1 to C2, and this process is regulated by the presence of 4-hydroxyphenylacetate , overview); Acinetobacter baumannii [Sucharitakul 2007]
- 4-hydroxyphenylacetate + NADH + H+ + O2 -> 3,4-dihydroxyphenylacetate + NAD+ + H2O (compared with intracellular cell extracts, the purified recombinant HpaH protein does not display detectable activity toward the 4-hydroxyphenylacetate substrate under the assay conditions used, in contrast to the cell extract, overview); Geobacillus sp., Geobacillus sp. PA-9 [Hawumba 2007]
- 4-hydroxyphenylacetate + NADH + H+ + O2 -> 3,4-dihydroxyphenylacetate + NAD+ + H2O (substrate binding, catalytic mechanism and structure-function relationship, overview); Acinetobacter baumannii [Alfieri 2007]
- 4-hydroxyphenylacetate + NADH + O2 -> 3,4-dihydroxyphenylacetate + NAD+ + H2O; Pseudomonas putida, Escherichia coli, Klebsiella pneumoniae, Acinetobacter baumannii [Adachi 1964, Raju 1988, Prieto 1994, Prieto 1993, Fernandez-Medarde 1997, Gibello 1997, Galan 2000, Chaiyen 2001, Arunachalam 1994b, Louie 2003, Thotsaporn 2004, Chenprakhon 2014]

References:
[Blakley 1977] Blakley, E.R. The catabolism of L-tyrosine by an Arthrobacter sp. (1977), Can. J. Microbiol., 23, 1128-1139.
[Cooper 1980] Cooper, R.A.; Skinner, M.A. Catabolism of 3- and 4-hydroxyphenylacetate by the 3,4-dihydroxyphenylacetate pathway in Escherichia coli (1980), J. Bacteriol., 143, 302-306.
[Barbour 1981] Barbour, M.G.; Bayly, R.C. Control of meta-cleavage degradation of 4-hydroxyphenylacetate in Pseudomonas putida (1981), J. Bacteriol., 147, 844-850.
[Adachi 1964] Adachi, K.; Takeda, Y.; Senoh, S.; Kita, H. Metabolism of p-hydroxyphenylacetic acid in Pseudomonas ovalis (1964), Biochim. Biophys. Acta, 93, 483-493.
[Raju 1988] Raju, S.G.; Kamath, A.V.; Vaidyanathan, C.S. Purification and properties of 4-hydroxyphenylacetic acid 3-hydroxylase from Pseudomonas putida (1988), Biochem. Biophys. Res. Commun., 154, 537-543.
[Barbour 1977a] Barbour, M.G.; Bayly, R.C. Regulation of the 4-hydroxyphenylacetic acid meta-cleavage pathway in an Acinetobacter sp (1977), Biochem. Biophys. Res. Commun., 79, 663-670.
[Barbour 1977b] Barbour, M.G.; Bayly, R.C. Regulation of the meta-cleavage of 4-hydroxyphenylacetic acid by Pseudomonas putida (1977), Biochem. Biophys. Res. Commun., 76, 565-571.
[Prieto 1994] Prieto, M.A.; Garcia, J.L. Molecular characterization of 4-hydroxyphenylacetate 3-hydroxylase of Escherichia coli. A two-protein component enzyme (1994), J. Biol. Chem., 269, 22823-22829.
[Prieto 1993] Prieto, M.A.; Perez-Aranda, A.; Garcia, J.L. Characterization of an Escherichia coli aromatic hydroxylase with a broad substrate range (1993), J. Bacteriol., 175, 2162-2167.
[Fernandez-Medarde 1997] Fernandez-Medarde, A.; Luengo, J.M. Purification and characterization of the 4-hydroxyphenylacetic acid-3-hydroxylase from Pseudomonas putida U (1997), FEMS Microbiol. Lett., 157, 47-53.
[Xun 2000] Xun, L.; Sandvik, E.R. Characterization of 4-hydroxyphenylacetate 3-hydroxylase (HpaB) of Escherichia coli as a reduced flavin adenine dinucleotide-utilizing monooxygenase (2000), Appl. Environ. Microbiol., 66, 481-486.
[Arunachalam 1994a] Arunachalam, U.; Massey, V.; Miller, S.M. Mechanism of p-hydroxyphenylacetate-3-hydroxylase. A two-protein enzyme (1994), J. Biol. Chem., 269, 150-155.
[Gibello 1997] Gibello, A.; Suarez, M.; Allende, J.L.; Martin, M. Molecular cloning and analysis of the genes encoding the 4-hydroxyphenylacetate hydroxylase from Klebsiella pneumoniae (1997), Arch. Microbiol., 167, 160-166.
[Galan 2000] Galan, B.; Diaz, E.; Prieto, M.A.; Garcia, J.L. Functional analysis of the small component of the 4-hydroxyphenylacetate 3-monooxygenase of Escherichia coli W: a prototype of a new flavin:NAD(P)H reductase subfamily (2000), J. Bacteriol., 182, 627-636.
[Chaiyen 2001] Chaiyen, P.; Suadee, C.; Wilairat, P. A novel two-protein component flavoprotein hydroxylase. p-Hydroxyphenylacetate hydroxylase from Acinetobacter baumannii (2001), Eur. J. Biochem., 268, 5550-5561.
[Arunachalam 1994b] Arunachalam, U.; Massey, V. Studies on the oxidative half-reaction of p-hydroxyphenylacetate 3-hydroxylase (1994), J. Biol. Chem., 269, 11795-11801.
[Louie 2003] Louie, T.M.; Xie, X.S.; Xun, L. Coordinated production and utilization of FADH2 by NAD(P)H-flavin oxidoreductase and 4-hydroxyphenylacetate 3-monooxygenase (2003), Biochemistry, 42, 7509-7517.
[Thotsaporn 2004] Thotsaporn, K.; Sucharitakul, J.; Wongratana, J.; Suadee, C.; Chaiyen, P. Cloning and expression of p-hydroxyphenylacetate 3-hydroxylase from Acinetobacter baumannii: evidence of the divergence of enzymes in the class of two-protein component aromatic hydroxylases (2004), Biochim. Biophys. Acta, 1680, 60-66.
[Sucharitakul 2005] Sucharitakul, J.; Chaiyen, P.; Entsch, B.; Ballou, D.P. The reductase of p-hydroxyphenylacetate 3-hydroxylase from Acinetobacter baumannii requires p-hydroxyphenylacetate for effective catalysis (2005), Biochemistry, 44, 10434-10442.
[Sucharitakul 2006] Sucharitakul, J.; Chaiyen, P.; Entsch, B.; Ballou, D.P. Kinetic mechanisms of the oxygenase from a two-component enzyme, p-hydroxyphenylacetate 3-hydroxylase from Acinetobacter baumannii (2006), J. Biol. Chem., 281, 17044-17053.
[Sucharitakul 2007] Sucharitakul, J.; Phongsak, T.; Entsch, B.; Svasti, J.; Chaiyen, P.; Ballou, D.P. Kinetics of a two-component p-hydroxyphenylacetate hydroxylase explain how reduced flavin is transferred from the reductase to the oxygenase (2007), Biochemistry, 46, 8611-8623.
[Hawumba 2007] Hawumba, J.F.; Broezel, V.S.; Theron, J. Cloning and characterization of a 4-hydroxyphenylacetate 3-hydroxylase from the thermophile Geobacillus sp. PA-9 (2007), Curr. Microbiol., 55, 480-484.
[Kim 2007] Kim, S.H.; Hisano, T.; Takeda, K.; Iwasaki, W.; Ebihara, A.; Miki, K. Crystal structure of the oxygenase component (HpaB) of the 4-hydroxyphenylacetate 3-monooxygenase from Thermus thermophilus HB8 (2007), J. Biol. Chem., 282, 33107-33117.
[Alfieri 2007] Alfieri, A.; Fersini, F.; Ruangchan, N.; Prongjit, M.; Chaiyen, P.; Mattevi, A. Structure of the monooxygenase component of a two-component flavoprotein monooxygenase (2007), Proc. Natl. Acad. Sci. USA, 104, 1177-1182.
[Kim 2008] Kim, S.H.; Hisano, T.; Iwasaki, W.; Ebihara, A.; Miki, K. Crystal structure of the flavin reductase component (HpaC) of 4-hydroxyphenylacetate 3-monooxygenase from Thermus thermophilus HB8: Structural basis for the flavin affinity (2008), Proteins, 70, 718-730.
[Chosrowjan 2009] Chosrowjan, H.; Taniguchi, S.; Mataga, N.; Phongsak, T.; Sucharitakul, J.; Chaiyen, P.; Tanaka, F. Ultrafast solvation dynamics of flavin mononucleotide in the reductase component of p-hydroxyphenylacetate hydroxylase (2009), J. Phys. Chem. B, 113, 8439-8442.
[Liebgott 2010] Liebgott, P.P.; Amouric, A.; Comte, A.; Tholozan, J.L.; Lorquin, J. Hydroxytyrosol from tyrosol using hydroxyphenylacetic acid-induced bacterial cultures and evidence of the role of 4-HPA 3-hydroxylase (2010), Res. Microbiol., 160, 757-766.
[Soulimane 2010] Soulimane, T.; OKane, S.R.; Kolaj, O. Isolation and purification of Thermus thermophilus HpaB by a crystallization approach (2010), Acta Crystallogr. Sect. F, 66, 352-356.
[Ruangchan 2011] Ruangchan, N.; Tongsook, C.; Sucharitakul, J.; Chaiyen, P. pH-Dependent studies reveal an efficient hydroxylation mechanism of the oxygenase component of p-hydroxyphenylacetate 3-hydroxylase (2011), J. Biol. Chem., 286, 223-233.
[Coulombel 2011] Coulombel, L.; Nolan, L.C.; Nikodinovic, J.; Doyle, E.M.; OConnor, K.E. Biotransformation of 4-halophenols to 4-halocatechols using Escherichia coli expressing 4-hydroxyphenylacetate 3-hydroxylase (2011), Appl. Microbiol. Biotechnol., 89, 1867-1875.
[Tongsook 2011] Tongsook, C.; Sucharitakul, J.; Thotsaporn, K.; Chaiyen, P. Interactions with the substrate phenolic group are essential for hydroxylation by the oxygenase component of p-hydroxyphenylacetate 3-hydroxylase (2011), J. Biol. Chem., 286, 44491-44502.
[Oonanant 2012] Oonanant, W.; Sucharitakul, J.; Chaiyen, P.; Yuvaniyama, J. Crystallization and preliminary X-ray analysis of the reductase component of p-hydroxyphenylacetate 3-hydroxylase from Acinetobacter baumannii (2012), Acta Crystallogr. Sect. F, 68, 720-723.
[Furuya 2014a] Furuya, T.; Kino, K. Catalytic activity of the two-component flavin-dependent monooxygenase from Pseudomonas aeruginosa toward cinnamic acid derivatives (2014), Appl. Microbiol. Biotechnol., 98, 1145-1154.
[Huang 2013] Huang, Q.; Lin, Y.; Yan, Y. Caffeic acid production enhancement by engineering a phenylalanine over-producing Escherichia coli strain (2013), Biotechnol. Bioeng., 110, 3188-3196.
[Thotsaporn 2011] Thotsaporn, K.; Chenprakhon, P.; Sucharitakul, J.; Mattevi, A.; Chaiyen, P. Stabilization of C4a-hydroperoxyflavin in a two-component flavin-dependent monooxygenase is achieved through interactions at flavin N5 and C4a atoms (2011), J. Biol. Chem., 286, 28170-28180.
[Phongsak 2012] Phongsak, T.; Sucharitakul, J.; Thotsaporn, K.; Oonanant, W.; Yuvaniyama, J.; Svasti, J.; Ballou, D.P.; Chaiyen, P. The C-terminal domain of 4-hydroxyphenylacetate 3-hydroxylase from Acinetobacter baumannii is an autoinhibitory domain (2012), J. Biol. Chem., 287, 26213-26222.
[Dhammaraj 2016] Dhammaraj, T.; Pinthong, C.; Visitsatthawong, S.; Tongsook, C.; Surawatanawong, P.; Chaiyen, P. A single-site mutation at Ser146 expands the reactivity of the oxygenase component of p-hydroxyphenylacetate 3-hydroxylase (2016), ACS Chem. Biol., 11, 2889-2896 .
[Furuya 2014b] Furuya, T.; Kino, K. Catalytic activity of the two-component flavin-dependent monooxygenase from Pseudomonas aeruginosa toward cinnamic acid derivatives (2014), Appl. Microbiol. Biotechnol., 98, 1145-1154 .
[Chenprakhon 2017] Chenprakhon, P.; Dhammaraj, T.; Chantiwas, R.; Chaiyen, P. Hydroxylation of 4-hydroxyphenylethylamine derivatives by R263 variants of the oxygenase component of p-hydroxyphenylacetate-3-hydroxylase (2017), Arch. Biochem. Biophys., 620, 1-11 .
[Chenprakhon 2014] Chenprakhon, P.; Trisrivirat, D.; Thotsaporn, K.; Sucharitakul, J.; Chaiyen, P. Control of C4a-hydroperoxyflavin protonation in the oxygenase component of p-hydroxyphenylacetate-3-hydroxylase (2014), Biochemistry, 53, 4084-4086 .
[Pietra 2016] Pietra, F. Unveiling the pathways of dioxygen through the C2 component of the environmentally relevant monooxygenase p-hydroxyphenylacetate hydroxylase from Acinetobacter baumannii A molecular dynamics investigation (2016), Chem. Biodivers., 13, 954-960 .
[Visitsatthawong 2015] Visitsatthawong, S.; Chenprakhon, P.; Chaiyen, P.; Surawatanawong, P. Mechanism of oxygen activation in a flavin-dependent monooxygenase A nearly barrierless formation of C4a-hydroperoxyflavin via proton-coupled electron transfer (2015), J. Am. Chem. Soc., 137, 9363-9374 .
[Guo 2019] Guo, W.; Zhou, W.; Zhou, H.; Chen, X. Characterization of enzymatic properties of two novel enzymes, 3,4-dihydroxyphenylacetate dioxygenase and 4-hydroxyphenylacetate 3-hydroxylase, from Sulfobacillus acidophilus TPY (2019), BMC Microbiol., 19, 40 .
[Kim 2020] Kim, H.; Kim, S.; Kim, D.; Yoon, S.H. A single amino acid substitution in aromatic hydroxylase (HpaB) of Escherichia coli alters substrate specificity of the structural isomers of hydroxyphenylacetate (2020), BMC Microbiol., 20, 109 .
[Deng 2020] Deng, Y.; Faivre, B.; Back, O.; Lombard, M.; Pecqueur, L.; Fontecave, M. Structural and functional characterization of 4-hydroxyphenylacetate 3-hydroxylase from Escherichia coli (2020), ChemBioChem, 21, 163-170 .
[Guo 2021] Guo, D.; Fu, X.; Sun, Y.; Li, X.; Pan, H. De novo biosynthesis of tyrosol acetate and hydroxytyrosol acetate from glucose in engineered Escherichia coli (2021), Enzyme Microb. Technol., 150, 109886 .
[Muniz-Calvo 2020] Muniz-Calvo, S.; Bisquert, R.; Puig, S.; Guillamon, J.M. Overproduction of hydroxytyrosol in Saccharomyces cerevisiae by heterologous overexpression of the Escherichia coli 4-hydroxyphenylacetate 3-monooxygenase (2020), Food Chem., 308, 125646 .
[Wang 2021] Wang, L.; Ma, X.; Ruan, H.; Chen, Y.; Gao, L.; Lei, T.; Li, Y.; Gui, L.; Guo, L.; Xia, T.; Wang, Y. Optimization of the biosynthesis of B-ring ortho-hydroxylated flavonoids using the 4-hydroxyphenylacetate 3-hydroxylase complex (HpaBC) of Escherichia coli (2021), Molecules, 26, 2919 .
[Shen 2019] Shen, X.; Zhou, D.; Lin, Y.; Wang, J.; Gao, S.; Kandavelu, P.; Zhang, H.; Zhang, R.; Wang, B.C.; Rose, J.; Yuan, Q.; Yan, Y. Structural insights into catalytic versatility of the flavin-dependent hydroxylase (HpaB) from Escherichia coli (2019), Sci. Rep., 9, 7087 .